Pathway figure: Model for the action of RRG-1 in Neurospora
Paper: The Response Regulator RRG-1 Functions Upstream of a Mitogen-activated Protein Kinase Pathway Impacting Asexual Development, Female Fertility, Osmotic Stress, and Fungicide Resistance in Neurospora crassa. Carol A. Jones, et al. Mol Biol Cell. 2007 Jun;18(6):2123-2136. PMC1877117, F7
Text mining of the figure suggests these Homo sapiens genes: CDH17, CTDSP2, SMYD5

Caption: Model for the action of RRG-1 in Neurospora. A possible mechanism that incorporates our experimental results is presented. The response regulator RRG-1 operates downstream of the hybrid histidine kinase NIK-1/OS-1 (and perhaps others) and the histidine phosphotransfer protein HPT-1. It is also possible that RRG-1 is controlled by as yet unknown signaling proteins. The phenotypes of strains carrying the predicted nonphosphorylatable allele D921N suggest that RRG-1 activity can be regulated independently of phosphorylation in some instances. RRG-1 regulates the OS-4(MAPKKK)/ OS-5(MAPKK)/OS-2(MAPK) cascade to control osmotic and fungicide sensitivity and protoperithecial development. Production of POI-2, a protein required for protoperithecial development, is regulated by RRG-1 and the OS-2 MAPK pathway. The observation that nik-1/os-1 mutants are able to produce protoperithecia and the POI-2 protein under nitrogen starvation suggests that other histidine kinases may contribute to regulation of RRG-1 and the OS-2 MAPK pathway during protoperithecial development. Other inputs may influence female fertility through the OS-2 MAPK cascade and the MAK-2 MAPK pathway has been previously shown to control protoperithecial development and POI-2 levels.
